# 9-Hydroxy-12-oxo-10(E),15(Z)-octadecadienoic acid + NADPH + H+ <=> 9-Hydroxy-12-oxo-15(Z)-octadecenoic acid + NADP+
KEGG reaction R12141

[Equation]
9-Hydroxy-12-oxo-10(E),15(Z)-octadecadienoic acid + NADPH + H+ <=> 9-Hydroxy-12-oxo-15(Z)-octadecenoic acid + NADP+

[Compounds]
- NADPH (C00005, C21H30N7O17P3)
- NADP+ (C00006, C21H29N7O17P3)
- H+ (C00080, H)
- 9-Hydroxy-12-oxo-10(E),15(Z)-octadecadienoic acid (C21923, C18H30O4)
- 9-Hydroxy-12-oxo-15(Z)-octadecenoic acid (C21924, C18H32O4)

[Pathways]
- alpha-Linolenic acid metabolism (map00592)
- Biosynthesis of secondary metabolites (map01110)

[Enzymes]
- (EC 1.3.1.-)

[Orthologs]
- chloroplastic oxoene reductase (CEQORH, K00224): Arabidopsis AT4G13010

[Comment]
- oxoene reductase
